pspAF transcription regulation complex
Organism: Escherichia coli K-12
Complex Portal accession: CPX-5745
Assembly: Heterododecamer

Transcription regulator, formation of which in the absence of membrane stress inhibits the ATPase activity of the enhancer binding and activator protein pspF. ATPase activity of pspF is required to induce an open complex formation of the DNA‐bound RNA polymerase at its target promoters. The pspAF complex retains only a basal ATPase activity. Membrane stresses, such as the mislocalisation of proteins to the inner membrane, appear to lead to the recruitment of pspA to the pspBC complex (CPX-5892), enabling at least a partial release of pspA from pspF. This allows transcription of the Psp membrane-stabilizing system through binding of pspF to the sigma factor rpoN (P24255).

Properties: pspA binds to the pspF hexamer and inhibits pspF activity by direct interaction of the AAA+ transcription activation domain of pspF. pspA appears to bind to Trp-56 of pspF. This is part of the 50-62 aa loop which contains a group of three amino acids, called the YLW patch, that serve as a docking site for pspA and for ATP hydrolytic activity. The C-terminal domain of pspA appears to be crucial for the regulation of pspF in response to membrane stress stimuli.

Gene Ontology: ATPase activity (GO:0016887); regulation of transcription, DNA-templated (GO:0006355); DNA-binding transcription factor activity (GO:0003700); regulation of cellular response to stress (GO:0080135); transcription regulator complex (GO:0005667)

Components:
pspA (Phage shock protein A, UniProt P0AFM6), 6 copies
pspF (Psp operon transcriptional activator, UniProt P37344), 6 copies

Evidence: physical interaction evidence used in manual assertion (ECO:0000353); intact:EBI-25567762
References: PMID 29906279, PMID 27297125